Possible Homo sapiens genes, matched automatically to the figure's text: CTSK, 100187907, CD86

Caption: Effect of Notch signal modulation on the bone marrow trilineage progenitor (TLP) in the inflammatory context. Conditional inducible transgenic mouse strain in which expression of the Cre recombinase is driven by the monocyte marker CX3CR1 was crossed with either a mouse strain in which Notch receptor 1 intracellular domain (NICD1) is overexpressed or a mouse strain in which the transcriptional factor RBP-J is deleted upon Cre-mediated recombination. The transgene was activated in vitro, by 4-hydroxytamoxifen (4-OHT) treatment of isolated TLPs, from the beginning of differentiation. The effects of Notch modulation were assessed by cell proliferation, differentiation gene expression, LPS-stimulated activation phenotype and functional assays, and the major findings are schematically presented. The clearest effect was observed in cells of the osteoclast lineage. Deletion of RBP-J involved in Notch canonical signaling enhanced osteoclast progenitor proliferation and osteoclast Ctsk differentiation gene expression as well as RANK abundance and TRAP activity, whereas NICD1 overexpression had the opposite effects. The macrophage lineage responded to RBP-J deletion by upregulation of Il12b differentiation gene expression, without significant difference in the activation phenotype. However, both NICD1 overexpression and RBP-J deletion enhanced LPS-induced phagocytosis, indicating that other pathways beside Notch critically regulate macrophage activity. The Notch pathway seems to be less active during dendritic cell commitment from TLP, so Notch modulation did not affect dendritic cell proliferation and their activation phenotype but had a moderate effect on Cd86 differentiation gene expression. However, in the functional assay, mature dendritic cells overexpressing NICD1 showed diminished activation markers and a reduced antigen-presenting ability.
Paper: Inhibition of Notch Signaling Stimulates Osteoclastogenesis From the Common Trilineage Progenitor Under Inflammatory Conditions. Maša Filipović, et al. Front Immunol. 2022;13:902947. PMC9294223, F8
Pathway figure: Inhibition of Notch Signaling Stimulates Osteoclastogenesis From the Common Trilineage Progenitor Under Inflammatory Conditions
